Pathway: 3,4-dihydroxybenzoate biosynthesis
Organism: Pyrenophora tritici-repentis (strain Pt-1C-BFP) (Wheat tan spot fungus) (Drechslera tritici-repentis)

Class: Aromatic compound metabolism

Sub-pathway: 3,4-dihydroxybenzoate from 3-dehydroquinate
Step 1 of 2: Catabolic 3-dehydroquinase, gene qutE, UniProt B2WGR9, EC 4.2.1.10
  3-dehydroquinate = 3-dehydroshikimate + H2O [RHEA:21096]
  Evidence for the pathway: by sequence model
